MNXR200649: reaction in the MetaNetX namespace

Reaction: adenosine (MNXM1105760) + adenosylcobalamin 5'-phosphate (MNXM741434) = alpha-ribazole 5'-phosphate (MNXM1224) + Coalpha-[alpha-(adenin-7-yl)]-Cobeta-adenosylcobamide (MNXM160653)
Mass and charge balanced.
Compounds:
- adenosine (MNXM1105760; chebi:16335), C10H13N5O4, charge 0, SMILES NC1=NC=NC2=C1N=CN2[C@@H]1O[C@H](CO)[C@@H](O)[C@H]1O
- adenosylcobalamin 5'-phosphate (MNXM741434; seedM:cpd22240), C72H98CoN18O20P2, charge -3, SMILES CC1=C(C)C=C2C(=C1)N1C=[N+]2[C@H]2O[C@H](COP(=O)([O-])[O-])[C@@H](OP(=O)([O-])O[C@H](C)CNC(=O)CC[C@@]3(C)C4=C(C)C5=[N+]6C(=CC7=C(CCC(N)=O)[C@](C)(CC(N)=O)C8=C(C)C9=[N+]%10[C@@](C)([C@@H]([C@@H]3CC(N)=O)N4[Co-3]16%10(C[C@H]1O[C@@H](N3C=NC4=C(N)N=CN=C43)[C@H](O)[C@@H]1O)N78)[C@@](C)(CC(N)=O)[C@@H]9CCC(N)=O)C(C)(C)[C@@H]5CCC(N)=O)[C@H]2O
- alpha-ribazole 5'-phosphate (MNXM1224; chebi:57918), C14H17N2O7P, charge -2, SMILES CC1=C(C)C=C2C(=C1)N=CN2[C@H]1O[C@H](COP(=O)([O-])[O-])[C@@H](O)[C@H]1O
- Coalpha-[alpha-(adenin-7-yl)]-Cobeta-adenosylcobamide (MNXM160653; seedM:cpd33274), C68H94CoN21O17P, charge -1, SMILES CC1=C2N3C(=C(CCC(N)=O)[C@]2(C)CC(N)=O)C=C2[N+]4=C(C(C)=C5N6[C@@H]7[C@H](CC(N)=O)[C@]5(C)CCC(=O)NC[C@@H](C)OP(=O)([O-])O[C@H]5[C@@H](O)[C@H](O[C@@H]5CO)[N+]5=CN(C8=NC=NC(N)=C85)[Co-3]364(C[C@H]3O[C@@H](N4C=NC5=C(N)N=CN=C54)[C@H](O)[C@@H]3O)[N+]3=C1[C@@H](CCC(N)=O)[C@](C)(CC(N)=O)[C@]73C)[C@@H](CCC(N)=O)C2(C)C

The same reaction in each source database:
- MetaCyc RXN2G6Z-16: Coalpha-[alpha-(adenin-7-yl)]-Cobeta-adenosylcobamide + alpha-ribazole 5'-phosphate => adenosylcobalamin 5'-phosphate + adenosine
